An enzyme

[Reaction]
chlorobenzene + NADH + H+ + O2 = (1R,2R)-3-chlorocyclohexa-3,5-diene-1,2-diol + NAD+

[Reactions in KEGG]
1,4-Dichlorobenzene + Oxygen + NADH + H+ <=> 3,6-Dichloro-cis-1,2-dihydroxycyclohexa-3,5-diene + NAD+ (R05429)
1,2,4-Trichlorobenzene + NADH + H+ + Oxygen <=> 3,4,6-Trichloro-cis-1,2-dihydroxycyclohexa-3,5-diene + NAD+ (R06831)
Chlorobenzene + Oxygen + NADH + H+ <=> 3-Chloro-cis-1,2-dihydroxycyclohexa-3,5-diene + NAD+ (R06856)

[Substrates]
chlorobenzene; NADH; H+; O2

[Products]
(1R,2R)-3-chlorocyclohexa-3,5-diene-1,2-diol; NAD+

[Pathways]
Chlorocyclohexane and chlorobenzene degradation (map00361)
Metabolic pathways (map01100)
Microbial metabolism in diverse environments (map01120)

The enzyme described above: chlorobenzene dioxygenase
EC 1.14.12.26
Class: Oxidoreductases > Acting on paired donors, with incorporation or reduction of molecular oxygen > With NADH or NADPH as one donor, and incorporation of two atoms of oxygen into the other donor
Systematic name: chlorobenzene,NADH:oxygen oxidoreductase (1,2-hydroxylating)
Also called: TecA

[Comment]
This bacterial enzyme is a class IIB dioxygenase, comprising three components - a heterodimeric terminal dioxygenase, a ferredoxin protein, and a ferredoxin reductase. The enzyme acts on a range of aromatic compounds, including mono-, di-, tri-, and tetra-chlorinated benzenes and toluenes.

[Orthologs]
benzene/toluene/chlorobenzene dioxygenase subunit alpha (todC1, bedC1, K03268)
benzene/toluene/chlorobenzene dioxygenase subunit beta (todC2, bedC2, K16268)

[History]
EC 1.14.12.26 created 2018

[References]
Spiess E et al. Degradation of 1,4-dichlorobenzene by Xanthobacter flavus 14p1. Appl Environ Microbiol 61:3884-8 (1995) PMID:8526500
Sommer C and Gorisch H. Enzymology of the degradation of (di)chlorobenzenes by Xanthobacter flavus 14p1. Arch Microbiol 167:384-91 (1997) PMID:9148781
Beil S et al. Genetic and biochemical characterization of the broad spectrum chlorobenzene dioxygenase from Burkholderia sp. strain PS12--dechlorination of 1,2,4,5-tetrachlorobenzene. Eur J Biochem 247:190-9 (1997) PMID:9249026
Beil S et al. Identification of chlorobenzene dioxygenase sequence elements involved in dechlorination of 1,2,4,5-tetrachlorobenzene. J Bacteriol 180:5520-8 (1998) PMID:9791099
